# L-galactose dehydrogenase
KEGG ortholog K17744
Symbol: GalDH
EC: 1.1.1.316

[Reactions catalysed]
  L-Galactose + NAD+ <=> L-Galactono-1,4-lactone + NADH + H+ (R07675)

[Pathways]
  Ascorbate and aldarate metabolism (map00053)
  Metabolic pathways (map01100)
  Biosynthesis of secondary metabolites (map01110)
  Biosynthesis of cofactors (map01240)

[Modules]
  Ascorbate biosynthesis, plants, fructose-6P => ascorbate (M00114)

[Functional classification]
  Enzymes > 1. Oxidoreductases > 1.1  Acting on the CH-OH group of donors > 1.1.1  With NAD+ or NADP+ as acceptor > 1.1.1.316  L-galactose 1-dehydrogenase

[Genes in model organisms]
  Arabidopsis thaliana (thale cress): AT4G33670
  Oryza sativa japonica (Japanese rice): 4352223

[Cross-references]
  GO: 0010349

[References]
  Gatzek S et al. Antisense suppression of l-galactose dehydrogenase in Arabidopsis thaliana provides evidence for its role in ascorbate synthesis and reveals light modulated l-galactose synthesis. Plant J 30:541-53 (2002) doi:10.1046/j.1365-313X.2002.01315.x
  Mieda T et al. Feedback inhibition of spinach L-galactose dehydrogenase by L-ascorbate. Plant Cell Physiol 45:1271-9 (2004) doi:10.1093/pcp/pch152
